PCDHB5: pathway-derived functional interactions
Reactome functional interaction network. Organism: Homo sapiens.

- PCDHB5 is acted on by [catalysis, same complex, shared input] CTNNB1.
- PCDHB5 is acted on by [expression control] EP300, SMARCC1, SMARCC2.
- PCDHB5 is functionally linked, without direction, to [same complex, shared input] ACTA1, ACTA2, ACTB, ACTBL2, ACTC1, ACTG1, ACTG2, CTNNA2.
- PCDHB5 is functionally linked, without direction, to [same complex] CTNNA1, CTNNA3, CTNNAL1.
- PCDHB5 is functionally linked, without direction, to [shared input] CDH1, CDH10, CDH11, CDH12, CDH13, CDH15, CDH16, CDH17, CDH18, CDH19, CDH20, CDH22, CDH23, CDH24, CDH3, CDH4, CDH5, CDH6, CDH7, CDH8, CDH9, CDHR1, CDHR2, CELSR1, CELSR2, CELSR3, DCHS1, FAT1, FAT2, PCDH1, PCDH10, PCDH11X, PCDH11Y, PCDH12, PCDH15, PCDH20, PCDH7, PCDH8, PCDH9, PCDHA1, PCDHA10, PCDHA11, PCDHA12, PCDHA13, PCDHA2, PCDHA3, PCDHA4, PCDHA5, PCDHA6, PCDHA7, PCDHA8, PCDHA9, PCDHAC1, PCDHAC2, PCDHB1, PCDHB10, PCDHB11, PCDHB12, PCDHB13, PCDHB14, PCDHB15, PCDHB16, PCDHB2, PCDHB3, PCDHB4, PCDHB6, PCDHB7, PCDHB8, PCDHGA1, PCDHGA10, PCDHGA11, PCDHGA12, PCDHGA2, PCDHGA3, PCDHGA5, PCDHGA6, PCDHGA7, PCDHGA8, PCDHGB1, PCDHGB2, PCDHGB4, PCDHGB6, PCDHGB7, PCDHGC3, PCDHGC4, PCDHGC5.